Ligand: CCT365623
Type: synthetic organic

Targets:
- lysyl oxidase [LOX] (inhibitor, inhibition; pIC50 6.1; human; PMID 31070916)
- lysyl oxidase like 2 [LOXL2] (inhibitor, inhibition; pIC50 5.8; human; PMID 31070916)